Equation: (S)-3-methyl-2-oxopentanoate + L-valine = 3-methyl-2-oxobutanoate + L-isoleucine
Participants:
- (S)-3-methyl-2-oxopentanoate [(S)-3-methyl-2-oxovalerate]: CHEBI:35146; formula C6H9O3, charge -1; SMILES CC[C@H](C)C(=O)C(=O)[O-]
- L-valine [L-valine zwitterion]: CHEBI:57762; formula C5H11NO2, charge 0; SMILES CC(C)[C@H]([NH3+])C(=O)[O-]
- 3-methyl-2-oxobutanoate: CHEBI:11851; formula C5H7O3, charge -1; SMILES CC(C)C(=O)C(=O)[O-]
- L-isoleucine [L-isoleucine zwitterion]: CHEBI:58045; formula C6H13NO2, charge 0; SMILES CC[C@H](C)[C@H]([NH3+])C(=O)[O-]
Reaction SMILES (left to right): CC[C@H](C)C(=O)C(=O)[O-].CC(C)[C@H]([NH3+])C(=O)[O-]>>CC(C)C(=O)C(=O)[O-].CC[C@H](C)[C@H]([NH3+])C(=O)[O-]
Status: approved, chemically balanced.

Enzyme classification: EC 2.6.1.32, valine--3-methyl-2-oxovalerate transaminase
Gene Ontology function: GO:0047301 L-valine:3-methyl-2-oxovalerate transaminase activity
Cross-references: MetaCyc 2.6.1.32-RXN; KEGG R02200
Comment: Published in: Kagan, Z.S., Dronov, A.S. and Kretovich, V.L. [Some properties of valine-isoleucine- and valine-glutamate-aminotransferases of pea sprouts.] Dokl. Akad. Nauk S.S.S.R. 179 (1968) 1236–1239. (in Russian)
Rhea entry RHEA:11468.
